NnrR regulon
Roseovarius sp. 217, RegPrecise 3

Biological process: Denitrification
Effector: Nitric oxide
Regulator family: CRP
Regulator locus tag: ROS217_10027
Regulog: NnrR - Rhodobacterales
Regulator type: Transcription factor
Regulation mode: activator
Size: 12 genes in 4 operons
Method: comparative genomics reconstruction; positions are relative to the first gene's start codon

Regulated operons:
Operon DUF1858
  Site: GTTTGTTGCAGCGCAATG at -64 (score 4.6)
  DUF1858 (ROS217_10032): hypothetical protein
Operon norC-norB-norQ-norD-nnrT-ROS217_10062-ROS217_10067
  Site: CATTGCGCTGCAACAAAC at -74 (score 4.6)
  norC (ROS217_10037): Nitric-oxide reductase subunit C (EC 1.7.99.7)
  norB (ROS217_10042): Nitric-oxide reductase subunit B (EC 1.7.99.7)
  norQ (ROS217_10047): Nitric oxide reductase activation protein NorQ
  norD (ROS217_10052): Nitric oxide reductase activation protein NorD
  nnrT (ROS217_10057): hypothetical protein
  ROS217_10062: NnrU
  ROS217_10067: hypothetical protein
Operon nnrR
  Site: TTTTGCTCTGGCGCAAAC at -46 (score 4.9)
  nnrR (ROS217_10027): Nitric oxide responding transcriptional regulator NnrR, Crp family
Operon COG3794-nirK-nirV
  Site: GTTTGCGCCAGAGCAAAA at -81 (score 4.9)
  COG3794 (ROS217_10022): Pseudoazurin precursor
  nirK (ROS217_10017): Copper-containing nitrite reductase (EC 1.7.2.1)
  nirV (ROS217_10012): Nitrite reductase accessory protein NirV
